# Trichilin A
KEGG compound C08786

Properties:
  Formula: C35H46O13
  Exact mass: 674.2938
  Mol weight: 674.73

Classification:
  Phytochemical compounds > Terpenoids > Triterpenoids (C30) > Limonoids

Cross-references:
  CAS: 77182-69-5
  PubChem: 10979
  KNApSAcK: C00003734
  NIKKAJI: J934.468C
